MIR30B (Homo sapiens): relations recorded in Comparative Toxicogenomics Database
This database curates links between chemicals and genes. Its gene-to-gene pairs are inferred by rule, often only because both genes are linked to the same chemical, so the cited papers may not show a direct effect.

MIR30B controls expression of CAT [PMID 22880027].
MIR30B has its expression controlled by TGFB1.
MIR30B is affected by (+)-schisandrin B [PMID 31697999]; 17beta-hydroxy-5alpha-androstan-3-one [PMID 25846647]; Licochalcone B [PMID 33647349]; N-methyl-4-phenylpyridinium [PMID 32154657]; arsenite(3-) [PMID 22728250]; benzo[a]pyrene [PMID 27901495]; bisphenol A [PMID 31601247]; cadmium dichloride [PMID 30998937]; hydrogen peroxide [PMID 22880027]; microcystin-LR [PMID 29518473]; paracetamol [PMID 28545106, 29067470]; paraquat [PMID 28619522]; sodium arsenite [PMID 28972549, 29207610, 32068019].